Reaction: alpha-lactose + H2O = beta-D-galactose + D-glucose
Mass and charge balanced.
Compounds:
- alpha-lactose (MNXM1104434; chebi:36219), C12H22O11, charge 0, SMILES OC[C@H]1O[C@@H](O[C@H]2[C@H](O)[C@@H](O)[C@@H](O)O[C@@H]2CO)[C@H](O)[C@@H](O)[C@H]1O
- H2O (WATER; mnx:WATER), H2O, charge 0, SMILES [H]O[H]
- beta-D-galactose (MNXM112; chebi:27667), C6H12O6, charge 0, SMILES OC[C@H]1O[C@@H](O)[C@H](O)[C@@H](O)[C@H]1O
- D-glucose (MNXM1364061; chebi:4167), C6H12O6, charge 0, SMILES OC[C@H]1OC(O)[C@H](O)[C@@H](O)[C@@H]1O

The same reaction in each source database:
- ModelSEED: H2O + LACT = D-Glucose + beta D-Galactose

Names: lactase
EC numbers: 3.2.1.108 (lactase)
Source identifiers: ModelSEED rxn46145
MetaNetX MNXR189268
